N(6)-cyclopropyl-9-(2-phosphonylmethoxyethyl)-2,6-diaminopurine
Homo sapiens, Comparative Toxicogenomics Database, MeSH C120401

Interactions in context:
- Probenecid inhibits the reaction [SLC22A6 protein results in increased susceptibility to N(6)-cyclopropyl-9-(2-phosphonylmethoxyethyl)-2,6-diaminopurine] (PMID 23856525)
- Quercetin inhibits the reaction [SLC22A6 protein results in increased susceptibility to N(6)-cyclopropyl-9-(2-phosphonylmethoxyethyl)-2,6-diaminopurine] (PMID 23856525)
- SLC22A6 protein results in increased susceptibility to N(6)-cyclopropyl-9-(2-phosphonylmethoxyethyl)-2,6-diaminopurine (PMID 23856525)
